MNXR154642: S-adenosylmethione:2-demethylmenaquinonemethyltransferase

Reaction: 2-Demethylmenaquinone4 + S-adenosyl-L-methionine = Menaquinone4 + S-adenosyl-L-homocysteine
Not balanced or not checked.
Compounds:
- 2-Demethylmenaquinone4 (MNXM1091695; biggM:2dmmq4)
- S-adenosyl-L-methionine (MNXM1363767; chebi:59789), C15H23N6O5S, charge 1, SMILES C[S+](CC[C@H]([NH3+])C(=O)[O-])C[C@H]1O[C@@H](N2C=NC3=C2N=CN=C3N)[C@H](O)[C@@H]1O
- Menaquinone4 (MNXM1093392; biggM:mqn4)
- S-adenosyl-L-homocysteine (MNXM1102167; chebi:57856), C14H20N6O5S, charge 0, SMILES NC1=NC=NC2=C1N=CN2[C@@H]1O[C@H](CSCC[C@H]([NH3+])C(=O)[O-])[C@@H](O)[C@H]1O

The same reaction in each source database:
- BiGG AMMQT4_2 (S-adenosylmethione:2-demethylmenaquinonemethyltransferase): S-Adenosyl-L-homocysteine + H+ + Menaquinone4 = S-Adenosyl-L-methionine + 2-Demethylmenaquinone4
